Cyflufenamid: biotransformation pathway (enviPath, EAWAG-SOIL)

The environmental fate of cyflufenamid has been investigated in a number of laboratory studies using [fluorinated phenyl-U-14C] cyflufenamid. An additional study was performed using [cyclopropyl-2, 3-14C] cyflufenamid. Since the only metabolite formed by the degradation of the cyclopropyl moiety in soil was 14CO2, the data available with this radiolabel is considered sufficient. No additional studies were conducted with cyflufenamid labelled in the phenyl acetic acid moiety since phenyl acetic acid is a naturally occurring substance that would not be formed in significant quantities as a result of cyflufenamid degradation compared to natural background concentrations. The selection and positioning of radiolabelling is therefore considered by the Rapportuer to be sufficient to follow the environmental fate and behaviour of cyflufenamid. Results of laboratory aerobic route and rate of degradation studies carried out at ca. 20°C and 40% MWHC were available for 6 soils dosed with cyflufenamid. Results of cyflufenamid degradation in a single soil at 10°C and 40% MWHC were also available. The metabolite N-cyclopropylmethoxy-2,3-difluoro-6-trifluoromethylbenzamidine (149-F) was a major soil metabolite representing up to 34.7% AR at 44 d in the soils studied. The metabolite 2,3-difluoro-6-trifluoromethylbenzamidine (149-F1) was also a major soil metabolite representing up to 22.9% AR at the end of the study (120 d) in the soils studied. A further major soil metabolite was identified as (Z)-N-(α- cyclopropylmethoxyimino-2,3-difluoro-6-trifluoromethylbenzyl)carbamoylacetic acid (149-F11) and represented up to 18.5% AR at 14 d in the soils studied. A fourth metabolite was characterised as it accounted for more than 5% AR in at least two sequential time points and was identified as 2,3-difluoro-6-trifluoromethylbenzamide (149-F6). 149-F6 represented up to 9.0% AR at 90 d in the soils studied. Residues of the cyflufenamid isomer (E)-N-(α-cyclopropylmethoxyimino-2,3- difluoro-6-trifluoromethylbenzyl)-2-phenylacetamide (149-(E)-FB) were detected in all soils at up to 5.7% AR at the end of the study (120 d). The technical grade material was noted to contain the isomer at a maximum concentration of 1.5%. At 120 d 14CO2 represented <0.1% AR in the fluorinated phenyl labelled studies, and represented 49.8% AR at 45 d in the cyclopropyl labelled study. The heavily fluorinated benzene ring is therefore very stable to microbial degradation and the Applicant did not provide any further information to address this issue. At 120 d unextracted radioactivity accounted for up to 36.8% AR (fluorinated phenyl label) or 27.0% AR (cyclopropyl label, 45 d).